Curated chemical-gene interactions, Comparative Toxicogenomics Database
Organism: organism not stated

The compound binds to protein:
- DRD1, DRD2, DRD3, DRD4 (PMID 7520908)

The compound results in increased expression of protein:
- PENK (PMID 10869885)
- PRL (PMID 3748306)

The compound affects the localization of protein:
- BCL2L1 (PMID 21391684)

The compound affects the activity of protein:
- DRD2 (PMID 7845605)

The compound results in increased expression of mRNA:
- PENK (PMID 10869885)

Interactions in context:
- the compound binds to and results in decreased activity of DRD1 protein (PMID 1365866)
- the compound binds to and results in decreased activity of DRD2 protein (PMID 10613497, 1365866, 15342103)
- the compound binds to and results in decreased activity of DRD3 protein (PMID 16026480)
- INS protein inhibits the reaction [the compound affects the localization of RASGRF1 protein] (PMID 17092607)
- INS protein inhibits the reaction [the compound results in increased phosphorylation of MAPK8 protein] (PMID 17092607)
- the compound inhibits the reaction [KCNH2 protein results in increased transport of Thallium] (PMID 20208034)
- the compound binds to and results in decreased activity of SIGMAR1 protein (PMID 15081388)

Effects on cell and tissue processes:
- the compound results in increased apoptotic DNA fragmentation (PMID 8742488)
- Vitamin E inhibits the reaction [the compound results in increased apoptotic DNA fragmentation] (PMID 8742488)
- INS protein inhibits the reaction [the compound results in increased apoptotic process], in Cerebral Cortex (PMID 17092607)
- the compound inhibits the reaction [HTT protein modified form results in increased cell death], in Corpus Striatum, Neurons (PMID 27717053)
- the compound results in increased cell death, in Hippocampus, Neurons, Cells, Cultured (PMID 8742488)
- Vitamin E inhibits the reaction [the compound results in increased cell death] (PMID 8742488)
- the compound results in decreased cholesterol biosynthetic process (PMID 29698737)
- [the compound results in decreased cholesterol biosynthetic process] which results in decreased metabolism of 7-dehydrocholesterol (PMID 29698737)

Compound: Haloperidol (MeSH D006220)
